Left side:
- crotonoamide: CHEBI:234498; formula C4H7NO, charge 0; SMILES C/C=C/C(N)=O
Right side:
- crotononitrile: CHEBI:191223; formula C4H5N, charge 0; SMILES C/C=C/C#N
- H2O [water]: CHEBI:15377; formula H2O, charge 0; SMILES O
Reaction SMILES (left to right): C/C=C/C(N)=O>>C/C=C/C#N.[H]O[H]
Status: approved, chemically balanced.

Literature: PMID:2013281

These participants make up RHEA:85671: crotonoamide = crotononitrile + H2O
Gene Ontology function: GO:0018822 nitrile hydratase activity
Specific form of: an aliphatic primary amide = an aliphatic nitrile + H2O (RHEA:12673)
